NOC-ATE
Type: peptide

Targets:
- SST2 receptor [SSTR2] (agonist, full agonist; pIC50 8.4; human; PMID 15709181)
- SST3 receptor [SSTR3] (agonist, full agonist; pIC50 6.5; human; PMID 15709181)
- SST5 receptor [SSTR5] (agonist, full agonist; pIC50 7.8; human; PMID 15709181)